Organism: Mus musculus
Source: PhosphoSitePlus regulatory sites

Modified sites with a known effect (1):
- K297 sumoylation: AIVTPTVkQESSQSD | function: intracellular localization | process: transcription, induced | PMID 12727872

Protein: Tcf7l2 (transcription factor 7 like 2, T cell specific, HMG box)
Protein type: Apoptosis; Cell cycle regulation; Cell development/differentiation; DNA-binding; Motility/polarity/chemotaxis; Transcription factor
UniProt: Q924A0
